MNXR137136: (S)-2-Aminobutanoate transport via proton symport

Reaction: PMF [side 1] + (2S)-2-aminobutanoate [side 1] = PMF [side 2] + (2S)-2-aminobutanoate [side 2]
Mass and charge balanced. Transport between compartments.
Compounds:
- PMF (MNXM01; mnx:PMF), H, charge 1, SMILES [H+]
- (2S)-2-aminobutanoate (MNXM17054; chebi:74359), C4H9NO2, charge 0, SMILES CC[C@H]([NH3+])C(=O)[O-]

The same reaction in each source database:
- ModelSEED rxn12629 ((S)-2-Aminobutanoate transport via proton symport): H+ [outside] + (S)-2-Aminobutanoate [outside] = H+ [inside] + (S)-2-Aminobutanoate [inside]
- VMH C02356t2r: h [extracellular] + (S)-2-Aminobutanoate [extracellular] => h [cytosol] + (S)-2-Aminobutanoate [cytosol]
